DRD2-SSTR2 complex
Homo sapiens, CORUM

Somatostatin and dopamine receptors are well expressed and co-localized in several brain regions. The study shows that D2R and SSTR2 form heteromers in co-transfected CHO-K1 cells. Dopamine (DA) mediated inhibition of cAMP was significantly reduced in co-transfected cells. In contrast, in the presence of quinpirole no significant variation in cAMP inhibition was observed in mono- as well as co-transfected cells (PMID: 17706924).

Functions: G protein-coupled receptor signaling pathway; adenylate cyclase-inhibiting G protein-coupled receptor signaling pathway; negative regulation of adenylate cyclase activity; G protein-coupled dopamine receptor signaling pathway; somatostatin receptor signaling pathway
Drugs: In control CHO-K1 cells stably co-transfected with D2R and SSTR2, relatively low FRET efficiency and weak expression in co-immunoprecipitate from HEK-293 cells suggest the absence of preformed heterooligomers. However, upon treatment with selective ligands (dopamine, quinpirole, somatostatin-14), D2R and SSTR2 exhibit heterodimerization. Agonist-induced heterodimerization was accompanied by increased affinity for dopamine and augmented D2R signalling as well as prolonged SSTR2 internalization. The selective D2R antagonist eticloprid ompletely abolished DA or quinpirole-induced D2R/SSTR2 heterodimerization. In contrast, cultured rat striatal neurons display constitutive heterodimerization between D2R and SSTR2, which were agonist-independent. However, heterodimerization in neurons was completely abolished in the presence of the D2R antagonist eticlopride (PMID: 17706924).
Cell line: HEK-293 cells; CHO-K1 cells
Purification: coimmunoprecipitation; fluorescent resonance energy transfer
Reference: PMID 17706924

Subunits (2):
- DRD2 (dopamine receptor D2): D(2) dopamine receptor
- SSTR2 (somatostatin receptor 2): Somatostatin receptor type 2
